Pathway: thiamine diphosphate biosynthesis
Organism: Coxiella burnetii (strain CbuG_Q212) (Coxiella burnetii (strain Q212))

Class: Cofactor biosynthesis

Member: Phosphomethylpyrimidine synthase, gene thiC (CbuG_1676), UniProt B6J1X8, EC 4.1.99.17
  5-amino-1-(5-phospho-beta-D-ribosyl)imidazole + S-adenosyl-L-methionine = 4-amino-2-methyl-5-(phosphooxymethyl)pyrimidine + CO + 5'-deoxyadenosine + formate + L-methionine + 3 H(+) [RHEA:24840]
  Cofactors: [4Fe-4S] cluster
  Evidence for the pathway: by sequence model
Member: Thiazole synthase, gene thiG (CbuG_1673), UniProt B6J1X5, EC 2.8.1.10
  [ThiS sulfur-carrier protein]-C-terminal-Gly-aminoethanethioate + 2-iminoacetate + 1-deoxy-D-xylulose 5-phosphate = [ThiS sulfur-carrier protein]-C-terminal Gly-Gly + 2-[(2R,5Z)-2-carboxy-4-methylthiazol-5(2H)-ylidene]ethyl phosphate + 2 H2O + H(+) [RHEA:26297]
  Location: Cytoplasm
  Evidence for the pathway: by sequence model
